methylmercuric chloride
organism not stated, Comparative Toxicogenomics Database, MeSH C004925

Effects on cell and tissue processes:
- methylmercuric chloride results in decreased phosphatase activity (PMID 2442238)
